Organism: Phocaeicola vulgatus (strain ATCC 8482 / DSM 1447 / JCM 5826 / CCUG 4940 / NBRC 14291 / NCTC 11154) (Bacteroides vulgatus)

Sub-pathway: sulfite from sulfate
Step 1 of 3: Sulfate adenylyltransferase subunit 2, gene cysD (BVU_0417), UniProt A6KXG8, EC 2.7.7.4
  sulfate + ATP + H(+) = adenosine 5'-phosphosulfate + diphosphate [RHEA:18133]
  Evidence for the pathway: by sequence model
Step 2 of 3: Adenylyl-sulfate kinase, gene cysC (BVU_0418), UniProt A6KXG9, EC 2.7.1.25
  adenosine 5'-phosphosulfate + ATP = 3'-phosphoadenylyl sulfate + ADP + H(+) [RHEA:24152]
  Function: Catalyzes the synthesis of activated sulfate.
  Evidence for the pathway: by sequence model

Pathway: hydrogen sulfide biosynthesis (sulfur metabolism) in Phocaeicola vulgatus (strain ATCC 8482 / DSM 1447 / JCM 5826 / CCUG 4940 / NBRC 14291 / NCTC 11154) (Bacteroides vulgatus).
